Pathway figure: Proposed metabolic pathways for use of glutamate and aspartate in P
Paper: Characterization of the phosphotransacetylase-acetate kinase pathway for ATP production in Porphyromonas gingivalis. Yasuo Yoshida, et al. J Oral Microbiol. 2019;11(1):1588086. PMC6461089, Figure 1
Text mining of the figure suggests these Homo sapiens genes: WDTC1

Caption: Proposed metabolic pathways for use of glutamate and aspartate in P. gingivalis based on previously described pathways [,,,6]. Broken lines indicate expected pathways that were not supported by the experimental evidence.
